GPX5, glutathione peroxidase 5 (Homo sapiens)

Lipid-related gene in the LIPID MAPS Proteome Database (LMP002559). Gene ID 2880. UniProt O75715.

Synonyms: HEL-S-75p
Alternate names: epididymal secretory glutathione peroxidase; EGLP; GPx-5; GSHPx-5; epididymal androgen-related protein; epididymis secretory sperm binding protein Li 75p; epididymis-specific glutathione peroxidase-like protein
Map Location: 6p22.1
EC Number: 1.11.1.9
Summary: This gene belongs to the glutathione peroxidase family. It is specifically expressed in the epididymis in the mammalian male reproductive tract, and is androgen-regulated. Unlike mRNAs for other characterized glutathione peroxidases, this mRNA does not contain a selenocysteine (UGA) codon. Thus, the encoded protein is selenium-independent, and has been proposed to play a role in protecting the membranes of spermatozoa from the damaging effects of lipid peroxidation and/or preventing premature acrosome reaction. Alternatively spliced transcript variants encoding different isoforms have been described for this gene. [provided by RefSeq, Oct 2008]
Catalytic Activity: 2 glutathione + H(2)O(2) = glutathione disulfide + 2 H(2)O.
Function: Protects cells and enzymes from oxidative damage, by catalyzing the reduction of hydrogen peroxide, lipid peroxides and organic hydroperoxide, by glutathione. May constitute a glutathione peroxidase-like protective system against peroxide damage in sperm membrane lipids.
Similarity: Belongs to the glutathione peroxidase family.
Subcellular Location: Secreted.
Tissue Specificity: Epididymis.
KEGG pathways: Arachidonic acid metabolism; Glutathione metabolism; Thyroid hormone synthesis
GO function: glutathione peroxidase activity (IEA)
GO process: lipid metabolic process (NAS); response to oxidative stress (IEA)
GO component: extracellular region (IEA)
Domains: Glutathione peroxidase; Glutathione peroxidase active site; Glutathione peroxidase conserved site; Thioredoxin-like fold